Klhdc2: innate immunity interactions
Curated in InnateDB. Organism: Mus musculus.

Complex of 291 interactors (physical association; G3bp1 rna, Mug1 rna, Sepsecs rna, Kif24 rna, Rtn3 rna, Tmem210 rna, Bpifb5 rna, Bcas1 rna, Mamld1 rna, 4933411K16Rik rna, Mfge8 rna, Tead3 rna, Cope rna, P4htm rna, Dnttip1 rna, Rab11fip2 rna, Dnajc10 rna, Src rna, Fbxo28 rna, Fstl4 rna, Mrpl15 rna, Zc3h10 rna, Mob3b rna, Mt4 rna, Bdkrb1 rna, Hmox1 rna, 6030452D12Rik rna, Ubr3 rna, Ikbke rna, Ctnna1 rna, Dcaf7 rna, Kndc1 rna, Camk1g rna, Dcaf5 rna, Hira rna, Ranbp2 rna, Kpnb1 rna, Mink1 rna, BC025446 rna, 1700019G17Rik rna, Ddx17 rna, Taar9 rna, Pgf rna, Mapk8ip2 rna, Rps2 rna, Slc25a4 rna, Chid1 rna, Slc25a1 rna, Pycrl rna, Tmprss3 rna, Gm6460 rna, Draxin rna, Tnxb rna, Fus rna, Rangap1 rna, Stk17b rna, Gtpbp6 rna, Fgfr4 rna, Miox rna, 2310061C15Rik rna, Tnrc6c rna, Nlrc5 rna, Epn1 rna, Dlst rna, Neu1 rna, Asb13 rna, Rere rna, Luc7l2 rna, Srsf1 rna, Ccnc rna, Ebf4 rna, Chd4 rna, Mknk2 rna, Hadh rna, Scarf2 rna, 2310036O22Rik rna, Acsf2 rna, Cxcr4 rna, Ddi2 rna, Mtch2 rna, Zfp692 rna, Ifngr2 rna, March6 rna, Rundc3a rna, Snhg3 rna, Kpna2 rna, Sox15 rna, BC005537 rna, Hdac10 rna, Pcsk7 rna, Npm3 rna, Pfkl rna, Gabarap rna, Serpina10 rna, Ddx51 rna, Sdk2 rna, Csnk1g2 rna, Pi4ka rna, Rnf115 rna, Sumo3 rna, Gnpat rna, Masp2 rna, Tbrg4 rna, Vamp2 rna, Sdf2l1 rna, Alg9 rna, Cth rna, Parvg rna, Tssk5 rna, Sh3rf1 rna, Zranb2 rna, Sec24c rna, Recql5 rna, Psmd6 rna, Parl rna, Rsl24d1 rna, Rnf5 rna, Mdn1 rna, Rab4b rna, Rexo1 rna, Thumpd3 rna, Atp13a2 rna, Pou2af1 rna, Timm23 rna, Chd3 rna, Tmbim6 rna, Ifrd2 rna, Srsf5 rna, Gnas rna, Smg5 rna, Hnrnpab rna, Mal rna, Pex19 rna, Srpr rna, Rnf4 rna, Olfr1163 rna, Traf2 rna, Bap1 rna, Aspa rna, Shisa5 rna, Acaca rna, Ddx50 rna, Olfr684 rna, Rbx1 rna, Coq6 rna, Dtnb rna, Eif4g1 rna, Morc2a rna, Opn5 rna, Anapc2 rna, Lrrc33 rna, Rabggtb rna, Pdia6 rna, Tcf3 rna, Glt8d1 rna, Wdr61 rna, Inhbb rna, Adnp2 rna, Ilf3 rna, Ubp1 rna, Ranbp3 rna, R3hdm1 rna, Mcm7 rna, Xrn2 rna, Hiat1 rna, Mcm4 rna, Pa2g4 rna, P2rx4 rna, Dand5 rna, Slc29a1 rna, Elovl1 rna, Ccna2 rna, Rbm38 rna, Dtymk rna, Appbp2 rna, ORF61 rna, Mef2d rna, Mkrn1 rna, Tkt rna, Ddx49 rna, Dgkz rna, Amy1 rna, Nat10 rna, Ankzf1 rna, Cabin1 rna, Ptp4a2 rna, Lactb2 rna, Pml rna, Imp3 rna, Polr2d rna, Bst2 rna, Emd rna, 2010204K13Rik rna, D4Wsu53e rna, Lrrc71 rna, Rcl1 rna, Arhgap23 rna, Ahcy rna, Bhlhe40 rna, Cyb5r1 rna, Bag3 rna, Ivns1abp rna, Lphn1 rna, Ak2 rna, Spcs3 rna, Tug1 rna, Nedd8 rna, B4galt1 rna, Pitpnm2 rna, 2410001C21Rik rna, Actc1 rna, Rasal1 rna, Rnf123 rna, TDPOZ1 rna, 1300001I01Rik rna, Xrcc6bp1 rna, Rer1 rna, Cyb5b rna, Pcnp rna, Stmn1 rna, Nup62 rna, Gna11 rna, Ncapd2 rna, Dpp7 rna, Vipas39 rna, Arfgap1 rna, Cd72 rna, Mll2 rna, Klhdc2 rna, Mll3 rna, Rmnd1 rna, 2810008D09Rik rna, Wdr77 rna, Slc35c2 rna, Tlk2 rna, Pdcd6 rna, Irf3 rna, Rgl2 rna, Rrnad1 rna, Clk1 rna, BC005624 rna, Zcchc17 rna, Fermt3 rna, Dync1li1 rna, Ing4 rna, Ace rna, Mettl22 rna, Tef rna, Dnaja3 rna, Pafah1b3 rna, Pdcd11 rna, Atp2a1 rna, Sall1 rna, Ctsa rna, Atg4d rna, Rbm6 rna, Slc25a12 rna, Psmb7 rna, Dctn2 rna, Ino80 rna, Chtop rna, Fbxl3 rna, Bmi1 rna, Csnk1d rna, Arl1 rna, Clcn4-2 rna, Tuba3a rna, Oxct1 rna, Trim25 rna, Tbc1d23 rna, Pnp rna, Mbtd1 rna, Trim11 rna, Akt3 rna, Kif1c rna, Prpsap1 rna, Smap2 rna, Larp1 rna, Olfr456 rna, Supt4h1 rna, Spata2 rna, Uhrf1bp1l rna, Sae1 rna). rna immunoprecipitation, B cell, spleen, PMID 23553835